Temporal Gene Expression of the Cyanobacterium Arthrospira in Response to Gamma Rays
Temporal Gene Expression of the Cyanobacterium Arthrospira in Response to Gamma Rays. Hanène Badri, et al. PLoS One. 2015;10(8):e0135565. PMC4550399, F8

Schemes represent a global gene expression response (A) immediately after irradiation; (B) after 2H and 5H of recovery period. Blue colour, stand for down-regulated genes. Red colour stand for up-regulated genes, Green colour stand for restored expression of the initial silenced genes. (A) The largest changes in transcription occurred upon irradiation, as part of a kind of an “Emergency Response”. Cells displayed a reduced transcription for photosynthesis and energy production (PSII, PSI, ATP), and for carbon and nitrogen metabolism during irradiation. The CO2 fixation via the Calvin-Benson-Bassham cycle (CBB), glycogen biosynthesis (gluconeogenesis) and the tricarboxylic acid cycle (TCA) were repressed. The transcription of the SigE regulator acting as nitrogen-dependent activator for catabolic genes towards glycogen degradation (glycolysis) was induced. Also a re-routing of the metabolic flux to glycolysis and the pentose phosphate pathway (PPP) was seen. A synthesis of carbon storage molecules (PHA) and compatible solutes (trehalose) was seen. The expression of polyamine import (potBC), well known as a group of nitrogen-containing C-compounds which help in cell survival during stress, was recorded. The import of nitrate or cyanate as N-sources was repressed (nrtABCD, cynBD). In parallel also the metabolism of agmatine, a known competitive inhibitor of polyamine transport, was repressed. The cellular protection, detoxification, and repair were enhanced immediately after irradiation. In an effort to maintain the intracellular redox balance while provide sufficient metal-cofactors for enzymes, selective metal export (copA) and import (feoAB, cutA, corA, mtgC, cbiQ1, cbiQ2, znuA) was induced. There was upregulation of isiA gene encoding the CP43’ protein, which is an auxiliary antenna complex, to compensate for the loss of phycobilisomes. This protein may also serve as a chlorophyll storage molecule contributing to the reassembly of reaction centres during recovery. In addition, ROS detoxification was activated via the expression of the peroxiredoxine enzyme (ahpC) and the glutathione synthesis genes. The generation of glutathione starts at T0H via the formation of glutamate from proline by hyuA, from aspartate by aspartate aminotransferase (aat1), from 1-pyrroline-5-carboxylate by (putA), and from 2-oxoglutarate via GLDH (see Fig 8B). Glutamate synthesis via the GS/GOGAT cycle was repressed. The final synthesis of glutathione from glutamate occurred via glutathione (GSH) synthase (gshB), which continued during recovery (see Fig 8B). Chaperones (dnaK1, dnaK2, hspA, cbpA) and proteases (clpB2) were also significantly induced during this stage, to remove damaged proteins. The free amino-acids released from protein degradation, likely lead to the production of urea, and the urease (ureABC) activity, transforming urea to ammonium, was induced. In parallel Arthrospira enhance some genes related to DNA repair system (uvrBCD for nucleotide excision and repair, ruvB resolving holiday junction, and recJ, dnaG and mod genes). The DNA-repair mechanism of Arthrospira included also enzymatic restriction modification (hsdr) and endonucleases. (B) During the later phase Arthrospira cells try to recover from the damage; which lead to a slowly restored expression of the genes related to photosynthesis and energy production, carbon fixation via the CBBn cycle and gluconeogenesis, TCA cycle. Expression of the hydrogenase genes (hypA1, hypB1and hoxW). Metal chaperone proteins HypA and HypB are required for the nickel insertion step of [NiFe]-hydrogenase maturation. In parallel slight reactivation of amino-acid transport (aapJPQ, argGHJ, iaaA) occurred. The genes for import of taurine (tauABC) known as organic sulphur and amino source were highly induced. The restoration of agmatinase, the key enzyme of agmatine hydrolysis was seen in recovery period. ROS detoxification was maintained efficiently via the expression for glutathione biosynthesis (GSH). Few genes related to protein damage clean up (proteases and chaperones) and DNA repair maintained their expression during recovery. The expression of gene cluster arhABCDEF, enriched during recovery, was seen.

Candidate Homo sapiens genes, from OCR of the figure and alias matching: CUTA, AAT1, C6
